Candidate Homo sapiens genes, from OCR of the figure and alias matching: ADCY3, ADCY5, ADCY4, ADCY10, ADCY2, ADCY1, BDNF, ADCY7, ADCY6, ADCY9, AKT1, NTRK2, AKT2, ADCY8, AKT3

Caption: Proposed mechanism of maternal exercise attenuated neurocognitive impairment in offspring born to mothers exposed to sevoflurane during mid-pregnancy. Fetal sevoflurane exposure causes histone hypoacetylation, an epigenetic change that leads to more condensed chromatin structure less conducive to transcription of the target genes BDNF. BDNF is crucial for synaptic plasticity. BDNF binds to TrkB, activating downstream Akt signal pathway. Maternal exercise triggers histone acetylation and activates BDNF/TrkB/Akt signaling. Maternal exercise has neuroprotective effects in mitigating sevoflurane-induced impairments on dendritic spine formation and cognitive functions. Maternal infusion of ANA-12 reverses the beneficial effects of exercise.
Paper: Effects of Sevoflurane Exposure During Mid-Pregnancy on Learning and Memory in Offspring Rats: Beneficial Effects of Maternal Exercise. Ziyi Wu, et al. Front Cell Neurosci. 2018;12:122. PMC5943573, Figure 11
Pathway figure: Maternal exercise attenuated neurocognitive impairment in offspring born to mothers exposed to sevoflurane during mid-pregnancy
